Respiratory Syncytial Virus Infections in Polish Pediatric Patients from an Expert Perspective
Respiratory Syncytial Virus Infections in Polish Pediatric Patients from an Expert Perspective. Maria K. Borszewska-Kornacka, et al. Vaccines (Basel). 2023 Sep;11(9):1482. PMC10536508, F2

Patient pathway in the outpatient setting. Abbreviations: ARTI—acute respiratory tract infections; COVID-19—coronavirus disease 2019; RSV—respiratory syncytial virus.
